MNXR199115: a D-glucoside:ferric c-type cytochrome 3-oxidoreductase

Reaction: 3-Dehydro-D-glucoside + Ferrocytochrome c = a D-glucoside + Ferricytochrome c
Not balanced or not checked.
Compounds:
- 3-Dehydro-D-glucoside (MNXM1562527; keggC:C22515), C6H9O6*, charge 0, SMILES [*]OC1O[C@H](CO)[C@@H](O)C(=O)[C@H]1O
- Ferrocytochrome c (MNXM731957; keggC:C00126), C42H44FeN8O8S2*4, charge 0, SMILES [*]NC(=O)[C@H](CSC(C)C1=C(C)/C2=C/C3=C(C(C)SC[C@H](NC([*])=O)C(=O)N[*])C(C)=C4/C=C5\N=C(/C=C6C(/CCC(=O)O)=C(C)/C(=C/C1=N2)N/6[Fe]N43)C(CCC(=O)O)=C5C)NC([*])=O
- a D-glucoside (MNXM731052; chebi:35436), C6H11O6*, charge 0, SMILES [*]OC1O[C@H](CO)[C@@H](O)[C@H](O)[C@H]1O
- Ferricytochrome c (MNXM731952; keggC:C00125), C42H44FeN8O8S2*4, charge 1, SMILES [*]NC(=O)[C@H](CSC(C)C1=C(C)/C2=C/C3=C(C(C)SC[C@H](NC([*])=O)C(=O)N[*])C(C)=C4/C=C5\N=C(/C=C6C(/CCC(=O)O)=C(C)/C(=C/C1=N2)N/6[Fe+]N43)C(CCC(=O)O)=C5C)NC([*])=O
EC numbers: 1.1.2.11 (glucoside 3-dehydrogenase (cytochrome c))

The same reaction in each source database:
- KEGG R13010 (a D-glucoside:ferric c-type cytochrome 3-oxidoreductase): D-Glucoside + Ferricytochrome c <=> 3-Dehydro-D-glucoside + Ferrocytochrome c
